EC 2.7.4.2: phosphomevalonate kinase (BRENDA) (part 2 of 2)
Reaction: ATP + (R)-5-phosphomevalonate = ADP + (R)-5-diphosphomevalonate

Flock, G.; Baggio, L.L.; Longuet, C.; Drucker, D.J. Incretin receptors for glucagon-like peptide 1 and glucose-dependent insulinotropic polypeptide are essential for the sustained metabolic actions of vildagliptin in mice (2007), Diabetes, 56, 3006-3013.
Organisms: Mus musculus
Inhibitors (-): vildagliptin (treatment reduces the hepatic expression of genes important for cholesterol synthesis and fatty acid oxidation, including phosphomevalonate kinase, acyl-coenzyme dehydrogenase medium chain, mevalonate (diphospho)decarboxylase, and acyl-CoA synthetase in wild-type, but not in dual incretin receptor knock-out mice)
Source tissue: liver

Olson, A.L.; Yao, H.; Herdendorf, T.J.; Miziorko, H.M.; Hannongbua, S.; Saparpakorn, P.; Cai, S.; Sem, D.S. Substrate induced structural and dynamics changes in human phosphomevalonate kinase and implications for mechanism (2008), Proteins, 75, 127-138.
Organisms: Homo sapiens
Crystal structure: NMR-based dynamics and chemical shift experiments of enzyme in complex with MgADP, mevalonate 5-phosphate and the ternary complex. Binding of mevalonate 5-phosphate causes the protein to compress, whereas subsequent binding of MgADP opens the structure. Mevalonate 5-phosphate causes movement around a hinge region to permit domain closure. Amino acids H55 and R93 may act as hinge residues, D163 may be a hinge residue for the lid region. Binding of ATP or ADP causes similar conformational changes. The first nine residues of the N-terminus are highly disordered

Chang, Q.; Yan, X.; Gu, S.; Liu, J.; Liang, D. Crystal structure of human phosphomevalonate kinase at 1.8 A resolution (2008), Proteins Struct. Funct. Bioinform., 73, 254-258.
Organisms: Homo sapiens
Protein: PMVK (Q15126)
Crystal structure: 1.8 A resolution. Molecule exhibits a compact alpha/beta structure and shows a sulfate molecule tightly bound to the P-loop. This sulfate ion forms hydrogen bonds with the amino group of amino acid G21 and with the side chain of R141
Cloning: expression in Escherichia coli

Battilana, J.; Costantini, L.; Emanuelli, F.; Sevini, F.; Segala, C.; Moser, S.; Velasco, R.; Versini, G.; Stella Grando, M. The 1-deoxy-D: -xylulose 5-phosphate synthase gene co-localizes with a major QTL affecting monoterpene content in grapevine (2009), Theor. Appl. Genet., 118, 653-669.
Organisms: Vitis vinifera x Vitis riparia, Vitis vinifera x Vitis vinifera
Function: physiological function (involved in terpenoid metabolism) [Vitis vinifera x Vitis vinifera, Vitis vinifera x Vitis riparia]
Names used: phosphomevalonate kinase [Vitis vinifera x Vitis vinifera, Vitis vinifera x Vitis riparia]; PMVAK [Vitis vinifera x Vitis vinifera, Vitis vinifera x Vitis riparia]

Andreassi, J.L.; Vetting, M.W.; Bilder, P.W.; Roderick, S.L.; Leyh, T.S. Structure of the ternary complex of phosphomevalonate kinase: the enzyme and its family (2009), Biochemistry, 48, 6461-6468.
Organisms: Streptococcus pneumoniae
Natural substrates and products: ATP + (R)-5-phosphomevalonate => ADP + (R)-5-diphosphomevalonate
Substrates and products: ATP + (R)-5-phosphomevalonate => ADP + (R)-5-diphosphomevalonate (active site structure and substrate binding coformation, detailed overview. Ligand binding reverses the side-chain orientations of two antiparallel lysines residues 100 and 101 with the result that Lys101 is switched into a position in which its ammonium ion is in direct contact with the beta,gamma-bridging atom of the nucleotide, where it is expected to stabilize both the ground and transition states of the reaction. The active site of PMK seems spacious enough to accommodate interconversion of the reactive and nonreactive conformers. A substantial fraction of the PMK active site is occupied by an active site water pentamer, which clusters near the charged regions of the substrate); binding structure of AMPPNP, that interactswith both stationary and mobile regions of the PMK scaffold. The stationary region includes Ile65 and Leu66 as well as the glycine/serine-rich region, F102GLGSSGLV110, of motif II
Metals and ions: Mg2+ (ligand binding reverses the side-chain orientations of two antiparallel lysines residues 100 and 101 with the result that Lys101 is switched into a position in which its ammonium ion is in direct contact with the beta,gamma-bridging atom of the nucleotide, where it is expected to stabilize both the ground and transition states of the reaction)
Crystal structure: enzyme in a ternary complex with phosphomevalonate, AMPPNP, and Mg2+, by sitting drop method, mixing 0.002 ml of 12 mg/ml PMK in 25 mM HEPES/K+, pH 7.5, 0.25 mM phosphomevalonate, 8 mM AMPPNP, 10 mM MgCl2, with 0.002 ml of 36% w/v PEG 4000, and 100 mM MES/Na+, pH 6.0, X-ray diffraction structure determination and analysis at 1.9 A resolution, molecular replacement with EPMR
Names used: phosphomevalonate-kinase belongs to the GHMP superfamily

Kudoh, T.; Park, C.S.; Lefurgy, S.T.; Sun, M.; Michels, T.; Leyh, T.S.; Silverman, R.B. Mevalonate analogues as substrates of enzymes in the isoprenoid biosynthetic pathway of Streptococcus pneumoniae (2009), Bioorg. Med. Chem., 18, 1124-1134.
Organisms: Streptococcus pneumoniae
Natural substrates and products: ATP + (R)-5-phosphomevalonate -> ADP + (R)-5-diphosphomevalonate
Substrates and products: the recombinant enzyme phosphorylates racemic vinyl, ethyl, n-propyl, n-butyl, i-butyl, 2-propenyl, allyl, ethynyl, and 1-propynyl mevalonate lactone analogues, that are phosphorylated by mevalonate kinase, EC 2.7.1.36, in a first step, overview
Cofactors: ATP
Metals and ions: Mg2+
Inhibitors (-): synthesis of a series of C3-substituted mevalonate analogues to probe the steric and electronic requirements off the phosphomevalonate kinase active site for development of specific mechanism-based inhibitors, overview
Names used: PMK

Chang, Q.; Yan, X.; Gu, S.; Liu, J.; Liang, D. Crystal structure of human phosphomevalonate kinase at 1.8 A resolution (2008), Proteins, 73, 254-258.
Organisms: Homo sapiens
Natural substrates and products: ATP + (R)-5-phosphomevalonate -> ADP + (R)-5-diphosphomevalonate
Substrates and products: ATP + (R)-5-phosphomevalonate -> ADP + (R)-5-diphosphomevalonate (PMK catalyzes the transfer of the gamma-phosphoryl group of ATP to (R)-5-phosphomevalonate, which results in the formation of ADP and (R)-5-diphosphomevalonate)
Cofactors: ATP (binding site structure, overview)
Metals and ions: Mg2+
Function: metabolism (phosphomevalonate kinase catalyzes the rate-limiting step for biosynthesis of isopentenyl diphosphate from mevalonate)
Source tissue: liver
Crystal structure: purified recombinant His6-tagged enzyme, mixing of 0.002 ml of 10 mg/mL protein in 100 mM (NH4)2SO4, 20 mM HEPES, pH 7.6, with 0.002 ml reservoir solution containing 15% v/v pentaerythritol ethoxylate, 100 mM HEPES, pH 7.6, 15% v/v MPD, 15°C, 2-3 days, X-ray diffraction structure determination and analysis at 1.76 A resolution, SAD method
Cloning: expression of the C-terminally His6-tagged enzyme in Escherichia coli strain BL21(DE3)
Purification: recombinant His6-tagged enzyme from Escherichia coli strain BL21(DE3) by nickel affinity chromatography and gel filtration
Names used: PMK is a member of the NMP superfamily; PMK

Boonsri, P.; Neumann, T.S.; Olson, A.L.; Cai, S.; Herdendorf, T.J.; Miziorko, H.M.; Hannongbua, S.; Sem, D.S. Molecular docking and NMR binding studies to identify novel inhibitors of human phosphomevalonate kinase (2013), Biochem. Biophys. Res. Commun., 430, 313-319.
Organisms: Homo sapiens
Protein: PMVK (Q15126)
Substrates and products: ATP + (R)-5-phosphomevalonate -> ADP + (R)-5-diphosphomevalonate
Inhibitors (-): 2,2',2''-(biphenyl-2,4,6-triyltrisulfanediyl)triacetate; 2,2'-[(5,8-dihydroxy-9,10-dioxo-4a,9,9a,10-tetrahydroanthracene-1,4-diyl)diimino]bis(5-methylbenzenesulfonate); 4-[(E)-(2,4-dihydroxyphenyl)diazenyl]-5-methylnaphthalene-2,7-disulfonate; luteolin
Subunits: x * 22000, SDS-PAGE
Molecular weight: 22000 Da (x * 22000, SDS-PAGE)
Cloning: expressed in Escherichia coli BL21 (DE3) Rosetta cells
Purification: Ni-Sepharose column chromatography
Names used: PMK

Nishimura, H.; Azami, Y.; Miyagawa, M.; Hashimoto, C.; Yoshimura, T.; Hemmi, H. Biochemical evidence supporting the presence of the classical mevalonate pathway in the thermoacidophilic archaeon Sulfolobus solfataricus (2013), J. Biochem., 153, 415-420.
Organisms: Saccharolobus solfataricus, Saccharolobus solfataricus P2
Protein: SSO2988 (Q97UL6) [Saccharolobus solfataricus, Saccharolobus solfataricus P2]
Natural substrates and products: ATP + (R)-5-phosphomevalonate -> ADP + (R)-5-diphosphomevalonate (the enzyme is involved in the classical mevalonate pathway) [Saccharolobus solfataricus, Saccharolobus solfataricus P2]
Substrates and products: ATP + (R)-5-phosphomevalonate -> ADP + (R)-5-diphosphomevalonate [Saccharolobus solfataricus, Saccharolobus solfataricus P2]
Subunits: x * 36200, calculated from sequence [Saccharolobus solfataricus]
Molecular weight: 36200 Da (x * 36200, calculated from sequence) [Saccharolobus solfataricus]
Cloning: expression in Escherichia coli [Saccharolobus solfataricus]
Names used: PMK [Saccharolobus solfataricus]; SSO2988 [Saccharolobus solfataricus]

Guirimand, G.; Simkin, A.J.; Papon, N.; Besseau, S.; Burlat, V.; St-Pierre, B.; Giglioli-Guivarch, N.; Clastre, M.; Courdavault, V. Cycloheximide as a tool to investigate protein import in peroxisomes: a case study of the subcellular localization of isoprenoid biosynthetic enzymes (2012), J. Plant Physiol., 169, 825-829.
Organisms: Catharanthus roseus, Catharanthus roseus C20A
Protein: F6K7K0 (Madagascar periwinkle) [Catharanthus roseus, Catharanthus roseus C20A]
Substrates and products: ATP + (R)-5-phosphomevalonate -> ADP + (R)-5-diphosphomevalonate [Catharanthus roseus, Catharanthus roseus C20A]
Localisation: peroxisome (exclusive localisation) [Catharanthus roseus]
Names used: 5-phosphomevalonate kinase [Catharanthus roseus]; PMK [Catharanthus roseus]

Nowroozi, F.F.; Baidoo, E.E.; Ermakov, S.; Redding-Johanson, A.M.; Batth, T.S.; Petzold, C.J.; Keasling, J.D. Metabolic pathway optimization using ribosome binding site variants and combinatorial gene assembly (2014), Appl. Microbiol. Biotechnol., 98, 1567-1581.
Organisms: Homo sapiens
Natural substrates and products: ATP + (R)-5-phosphomevalonate -> ADP + (R)-5-diphosphomevalonate
Cloning: expressed in Escherichia coli DH10B cells
Names used: PMK

Garcia, D.E.; Keasling, J.D. Kinetics of phosphomevalonate kinase from Saccharomyces cerevisiae (2014), PLoS ONE, 9, e87112.
Organisms: Saccharomyces cerevisiae
Protein: ERG8 (P24521)
Natural substrates and products: ATP + (R)-5-phosphomevalonate -> ADP + (R)-5-diphosphomevalonate
Metals and ions: Mg2+ (dependent on, maximal activity achieved at concentrations of 10 mM or greater)
Inhibitors (-): the enzyme is not substrate inhibited, nor feedback inhibited by farnesyl diphosphate at concentrations up to 10 mM
KM: 0.0743 mM for ATP (at pH 7.2 and 37°C); 0.0983 mM for ATP (at pH 7.2 and 30°C); 0.88 mM for (R)-5-phosphomevalonate (at pH 7.2 and 37°C); 0.885 mM for (R)-5-phosphomevalonate (at pH 7.2 and 30°C)
pH optimum: 7.2
pH range: 6.5-8 (the enzyme activity drops off below pH 6.5 and above pH 8.0)
Cloning: expressed in Escherichia coli BL21(DE3) cells
Purification: Ni-NTA resin column chromatography
Names used: PMK

Motoyama, K.; Sobue, F.; Kawaide, H.; Yoshimura, T.; Hemmi, H. Conversion of mevalonate 3-kinase into 5-phosphomevalonate 3-kinase by single amino acid mutations (2019), Appl. Environ. Microbiol., 85, e00256-19 .
Organisms: Saccharomyces cerevisiae, Saccharomyces cerevisiae ATCC 204508
Protein: ERG8 (P24521) [Saccharomyces cerevisiae, Saccharomyces cerevisiae ATCC 204508]
Natural substrates and products: ATP + (R)-5-phosphomevalonate -> ADP + (R)-5-diphosphomevalonate [Saccharomyces cerevisiae, Saccharomyces cerevisiae ATCC 204508]
Function: metabolism (almost all eukaryotes, most of the MVA pathway-utilizing bacteria, and the archaea of the order Sulfolobales utilize mevalonate kinase (MVK), phosphomevalonate kinase (PMK), and diphosphomevalonate decarboxylase (DMD) for that purpose. The pathway that includes this set of enzymes is called the classical MVA pathway because it was discovered more than half a century ago) [Saccharomyces cerevisiae]; physiological function (mevalonate 3-kinase catalyzes the ATP-dependent 3-phosphorylation of mevalonate but does not catalyze the subsequent decarboxylation as related decarboxylases do) [Saccharomyces cerevisiae]
Cloning: gene ERG8, the pBAD plasmid containing the genes of MVK, PMK, and DMD from Saccharomyces cerevisiae (pBAD-ScMPD) is used for expression of a part of the classical MVA pathway (Fig. 6B). The codon usage of the MVK and PMK genes has been optimized for Escherichia coli, recombinant expression of His-tagged enzyme in Escherichia coli strain BL21 [Saccharomyces cerevisiae]
Purification: recombinant His-tagged enzyme from Escherichia coli strain BL21 by nickel affinity chromatography [Saccharomyces cerevisiae]
Names used: ERG8 [Saccharomyces cerevisiae]; PMK [Saccharomyces cerevisiae]

Song, Q.; Meng, X.; Liao, Y.; Zhang, W.; Ye, J.; Xu, F. Transcriptome-guided gene isolation, characterization and expression analysis of a phosphomevalonate kinase gene (GbPMK) from Ginkgo biloba (2018), Int. J. Agric. Biol., 20, 1080-1088 .
Organisms: Ginkgo biloba
Protein: A0A346QPQ2 (collected from Ginkgo Botanical Garden of Yangtze University, Jingzhou, Hubei province, China)
Natural substrates and products: ATP + (R)-5-phosphomevalonate -> ADP + (R)-5-diphosphomevalonate
Function: evolution (phosphomethoxylate kinase (PMK) is a member of the GHMP kinase superfamily. The GbPMK protein has four conserved domains and one conserved region of the GHMP kinase family. GbPMK possesses a conserved sequence structure and sequence characteristics. PMK phylogenetic and molecular evolution analyses); physiological function (phosphomethoxylate kinase (PMK) is one of the core enzyme in the mevalonate pathway, one of the two pathways in plants that can synthase terpenoids. Terpenoids are main active ingredients of Ginkgo biloba)
Expression: down-regulated (Under methyljasmonate treatment, the expression level of GbPMK significantly decreases in different degrees with prolonged treated time. After 1 d, the expression level of GbPMK is reduced by 0.45fold compared to control); up-regulated (salicylate generally increases the expression level of GbPMK. The expression first increases, then decreases, and finally reaches the highest level 2 d after the treatment. The expression level is 1.21fold higher than that in the control 2 d after treatments. The expression levels in abscisic acid and ethylene treatments are 3.03 and 1.56fold higher compared to control. After 4 d of treatment, the expression levels decrease to varying degrees)
Source tissue: cone (female and male); fruit; leaf; analysis of expression profile of GbPMK in different tissues. GbPMK exhibits tissue-specific expression, with the highest expression in leaves and the lowest expression in male strobili; root; stem
Subunits: x * 55960, sequence calculation
pI: 5.74 (sequence calculation)
Cloning: gene GbPMK, DNA and amino acid sequence determination and analysis, phylogenetic analysis, quantitative RT-PCR enzyme expression analysis, subcloning and recombinant expression in Escherichia coli strain DH5alpha
Names used: GbPMK; PMK

Huang, M.; Wei, K.; Li, X.; McClory, J.; Hu, G.; Zou, J.W.; Timson, D. Phosphorylation mechanism of phosphomevalonate kinase implications for rational engineering of isoprenoid biosynthetic pathway enzymes (2016), J. Phys. Chem. B, 120, 10714-10722 .
Organisms: Streptococcus pneumoniae
Reaction and mechanism: ATP + (R)-5-phosphomevalonate = ADP + (R)-5-diphosphomevalonate (the phosphorylation reaction mechanism of phosphomevalonate kinase is studied by using molecular dynamics and hybrid QM/MM methods, overview. A conserved residue (Ser106) is reorientated to anchor ATP via a stable H-bond interaction. In addition, Ser213 located on the alpha-helix at the catalytic site is repositioned to further approach the substrate, facilitating the proton transfer during the phosphorylation. Lys101 functions to neutralize the negative charge developed at the beta-, gamma-bridging oxygen atom of ATP during phosphoryl transfer)
Natural substrates and products: ATP + (R)-5-phosphomevalonate -> ADP + (R)-5-diphosphomevalonate
Substrates and products: ATP binding structue analysis
Metals and ions: Mg2+ (required, Mg2+ is coordinated to the gamma-phosphoryl group of ATP in PMK)
Function: evolution (the enzyme belongs to the the GHMP kinase superfamily); metabolism (the enzyme is a representative kinase in the mevalonate pathway); the phosphorylation reaction mechanism of phosphomevalonate kinase is studied by using molecular dynamics and hybrid QM/MM methods, the crystal structure of PMK in complex with its substrate (R)-5-phosphomevalonate (PMV) and AMPPNP-Mg2+ (PDB ID 3GON) is used as the initial structure. MD simulations are performed for the wild-type kinase and five variants, K9R, K9M, K101R, K101M, and A293T, respectively; physiological function (distinct from other GHMP kinases, PMK catalyzes the transfer of the gamma-phosphate of ATP to another negatively charged phosphate in the substrate. In addition, Mg2+ is only coordinated to the gamma-phosphoryl group of ATP in PMK, whereas it is coordinated to at least two phosphoryl groups of ATP in other GHMP kinases, structure-function analysis, detailed overview)
Variants: A293T (site-directed mutagenesis, structure comparison with the wild-type enzyme); K101M (site-directed mutagenesis, structure comparison with the wild-type enzyme); K101R (site-directed mutagenesis, structure comparison with the wild-type enzyme); K9M (site-directed mutagenesis, structure comparison with the wild-type enzyme); K9R (site-directed mutagenesis, structure comparison with the wild-type enzyme)
Subunits: Highly conserved motif II and p-loop in Streptococcus pneumoniae phosphomevalonate kinase, structure overview (PDB ID 3GON)

Wang, J.; Liu, Y.; Liu, F.; Huang, C.; Han, S.; Lv, Y.; Liu, C.J.; Zhang, S.; Qin, Y.; Ling, L.; Gao, M.; Yu, S.; Li, C.; Huang, M.; Liao, S.; Hu, X.; Lu, Z.; Liu, X.; Jiang, T.; Tang, Z.; Zhang, H.; Guo, A.Y.; Liu, M. Loss-of-function mutation in PMVK causes autosomal dominant disseminated superficial porokeratosis (2016), Sci. Rep., 6, 24226 .
Organisms: Homo sapiens
Protein: PMVK (Q15126)
Natural substrates and products: ATP + (R)-5-phosphomevalonate -> ADP + (R)-5-diphosphomevalonate
Metals and ions: Mg2+ (required)
Function: malfunction (PMVK is a gene involved in the pathogenesis of disseminated superficial porokeratosis (DSP), a rare keratinization disorder of the epidermis, which is characterized by keratotic lesions with an atrophic center encircled by a prominent peripheral ridge. PMVK deficiency or abnormal keratinocyte apoptosis can lead to porokeratosis. The Arg138* genetic variant (nonsense mutation) is involved in the development of DSP in both families. Using HaCaT cells as models, it is revealed that this variant disturbs subcellular localization, expression, and solubility of PMVK, apparent apoptosis in and under the cornoid lamella of PMVK-deficient lesional tissues is observed, with incomplete differentiation of keratinocytes)
Localisation: cytoplasm (PMVK mutant Arg138*); peroxisome (wild-type PMVK)
Source tissue: epidermis; keratinocyte
Variants: analysis of the genetic basis of disseminated superficial porokeratosis (DSP) in two five-generation Chinese families with members diagnosed with DSP, whole-exome sequencing and genotyping. Identification of a nonsense variation c.412C > T (p.Arg138*) in the phosphomevalonate kinase gene (PMVK), which encodes a cytoplasmic enzyme catalyzing the conversion of mevalonate 5-phosphate to mevalonate 5-diphosphate in the mevalonate pathway. This genetic variant is involved in the development of DSP in both families. Using HaCaT cells as models, it is revealed that this variant disturbs subcellular localization, expression, and solubility of PMVK, apparent apoptosis in and under the cornoid lamella of PMVK-deficient lesional tissues is observed, with incomplete differentiation of keratinocytes. The R138* mutant shows reduced expression and solubility. Phenotypes, overview
Cloning: gene PMVK, DNA and amino acid sequence determination and analysis, genotyping
Names used: PMVK

Zheng, H.; Yu, M.; Pu, C.; Chen, M.; Li, F.; Shen, Y.; Huang, L. Cloning and expression analysis of 5-phosphomevalonate kinase gene (CcPMK) in Cinnamomum camphora (2020), Zhongguo Zhong Yao Za Zhi, 45, 78-84 .
Organisms: Cinnamomum camphora
Protein: A0A6G6C941
Natural substrates and products: ATP + (R)-5-phosphomevalonate <=> ADP + (R)-5-diphosphomevalonate
Metals and ions: Mg2+ (required)
Function: evolution (Cinnamomum camphora PMK has 3 PMK protein family motifs and 1 ATP binding site Gly-Leu-Gly-Ser-Ser-Ala-Ala, and its 3 D structure contains a catalytic pocket structure, proving CcPMK as a member of PMK gene family); physiological function (the 5-phosphomevalonate kinase(PMK) is a key enzyme in mevalonate(MVA) pathway which reversibly catalyzes the phosphorylation of mevalonate 5-phosphate(MVAP) to form mevalonate-5-diphosphate(MVAPP) in the presence of ATP and divalent metal ion such as Mg2+. The expression level of CcPMK was different among five chemical types and different plant tissues)
Localisation: sequence analysis reveals no signal peptide and transmembrane structure in the putative protein
Source tissue: branch (low expression level); results of real-time PCR indicate that the expression level of CcPMK in borneol type is higher than that in linalool type, cineol type, iso-nerolidol type, and camphor type variants of Cinnamomum camphora trees. CcPMK expressed highest in roots and lowest in branches; root (high expression level)
Subunits: x * 56140, sequence calculation; Cinnamomum camphora PMK has 3 PMK protein family motifs and 1 ATP binding site Gly-Leu-Gly-Ser-Ser-Ala-Ala, and its 3D structure contains a catalytic pocket structure, proving CcPMK as a member of PMK gene family
pI: 7.64 (sequence calculation)
Cloning: gene CcPMK, DNA and amino acid sequence determination and analysis, cDNA on the basis of the transciptome database of Cinnamomum camphora, sequence comparison and phylogenetic analysis
Names used: CcPMK; PMK